Complex: Lin7b-MPP5-Patj complex
Species: Mammalia
Database: CORUM
Description: PATJ, Pals1 and MALS assemble in an L27-domain-mediated complex that functions as an organizing centre for large protein assemblies in the establishment and maintenance of epithelial tissue apical\u2013basal polarity (PMID:18403412)
Functions: maintenance of epithelial cell apical/basal polarity
Purification: x-ray crystallography
Reference: PMID 22102253

Subunits (3):
- Lin7b: Protein lin-7 homolog B
- MPP5: MAGUK p55 subfamily member 5
- Patj: PATJ, crumbs cell polarity complex component
